Galacturonate degradation in an organism that the file does not name
Subsystem of OptFlux repository model iMA871, a genome-scale metabolic model of an organism that the file does not name. It holds 3 reactions.

- D-Galacturonate_C6H10O7 + ATP_C10H16N5O13P3 <=> 1-phospho-alpha-D-glucuronate + ADP_C10H15N5O10P2 in the cytoplasm. Galacturonokinase (EC 2.7.1.44), no gene assigned.
- 1-phospho-alpha-D-glucuronate + UTP_C9H15N2O15P3 <=> UDP-galacturonate + Pyrophosphate_H4O7P2 in the cytoplasm. Galacturonate-1-phosphate uridylyl transferase, no gene assigned.
- UDP-galacturonate + 2 NADH_C21H29N7O14P2 <=> H2O_H2O + UDP-galactose + 2 NAD(+)_C21H27N7O14P2 in the cytoplasm. UDP-D-galactose dehydrogenase (EC 1.1.1.-), no gene assigned.